deacetyl-[citrate-(pro-3S)-lyase] S-acetyltransferase
Rhea reaction RHEA:20393

Enzyme classification: EC 2.3.1.49, deacetyl-[citrate-(pro-3S)-lyase] S-acetyltransferase
Equation: S-acetylphosphopantotheine + holo-[citrate lyase ACP] = acetyl-[citrate lyase ACP] + (R)-4'-phosphopantetheine
Left side:
- S-acetylphosphopantotheine [S-acetylphosphopantotheine(2−)]: CHEBI:58555; formula C13H23N2O8PS, charge -2; SMILES CC(=O)SCCNC(=O)CCNC(=O)C(O)C(C)(C)COP(=O)([O-])[O-]
- holo-[citrate lyase ACP]: GENERIC:10158; reactive part O-[2'-(5-phosphoribosyl)-3'-dephospho-CoA]-L-serine residue (CHEBI:82683)
Right side:
- acetyl-[citrate lyase ACP]: GENERIC:13710; reactive part S-acetyl-O-[2'-(5-phosphoribosyl)-3'-dephospho-CoA]-L-serine(3-) residue (CHEBI:137976)
- (R)-4'-phosphopantetheine [D-pantetheine 4'-phosphate(2−)]: CHEBI:61723; formula C11H21N2O7PS, charge -2; SMILES CC(C)(COP(=O)([O-])[O-])[C@@H](O)C(=O)NCCC(=O)NCCS
Reaction SMILES (left to right): CC(=O)SCCNC(=O)CCNC(=O)C(O)C(C)(C)COP(=O)([O-])[O-].*N[C@@H](COP(=O)([O-])OC[C@H]1O[C@H](O[C@@H]2[C@H](O)[C@@H](COP(=O)([O-])OP(=O)([O-])OCC(C)(C)[C@@H](O)C(=O)NCCC(=O)NCCS)O[C@H]2N2C=NC3=C2N=CN=C3N)[C@H](O)[C@@H]1O)C(*)=O>>*N[C@@H](COP(=O)([O-])OC[C@H]1O[C@H](O[C@@H]2[C@H](O)[C@@H](COP(=O)([O-])OP(=O)([O-])OCC(C)(C)[C@@H](O)C(=O)NCCC(=O)NCCSC(C)=O)O[C@H]2N2C=NC3=C2N=CN=C3N)[C@H](O)[C@@H]1O)C(*)=O.CC(C)(COP(=O)([O-])[O-])[C@@H](O)C(=O)NCCC(=O)NCCS
Status: approved, chemically balanced.
Gene Ontology function: GO:0047187 deacetyl-[citrate-(pro-3S)-lyase] S-acetyltransferase activity
Cross-references: EcoCyc 2.3.1.49-RXN; MetaCyc 2.3.1.49-RXN; KEGG R04588

Literature: PMID:4741546
